EC 1.17.1.4: xanthine dehydrogenase (BRENDA) (part 5 of 9)
Reaction: xanthine + NAD+ + H2O = Urate + NADH + H+
Cloning in Arabidopsis thaliana: expression of His-tagged wild-type and mutant XDH1 variants in Pichia pastoris strain KM71 [Zarepour 2009]; expression of His-tagged XDH1 in Pichia pastoris [Zarepour 2009]; gene xdh, sequence comparisons and phylogenetic analysis, recombinant expression in Pichia pastoris [Wang 2016]; gene xdh1, genotyping, map-based cloning of drf mutants, recombinant expression of wild-type and mutant enzymes in Pichia pastoris [Ma 2016]
Purification in Arabidopsis thaliana: recombinant His-tagged wild-type and mutant XDH1 variants from Pichia pastoris strain KM71 by nickel affinity chromatography and anion exchange chromatography [Zarepour 2009]; recombinant His-tagged XDH1 from Pichia pastoris by nickel affinity and anion exchange chromatography [Zarepour 2009]
Application in Arabidopsis thaliana: environmental protection (XDHs can find applications in environmental degradation of pollutants like aldehydes and industrial application in nucleoside drugs like ribavirin) [Wang 2016]
Names used in Arabidopsis thaliana: AtXDH1 [Zarepour 2009]; mammalian XOR exists in two interconvertible forms, the xanthine dehydrogenase, XDH, form and the xanthine oxidase, XO, form. The primary gene product is XDH, which can be converted into XO [Zarepour 2009]; xanthine oxidoreductase [Zarepour 2009]; XDH1 [Zarepour 2009, Wang 2016, Hofmann 2016, Ma 2016]; XOR [Zarepour 2009]; XDH [Wang 2016]

Protein in Drosophila melanogaster: studied in [Adams 2002, Hughes 1992a, Doyle 1996, Yen 1967, Seybold 1974, Hughes 1992b, Parzen 1964, Edwards 1977, Wang 2016]
Natural substrates and products in Drosophila melanogaster: xanthine + NAD+ + H2O -> urate + NADH [Adams 2002, Hughes 1992a, Doyle 1996, Yen 1967, Hughes 1992b, Edwards 1977]; 2-amino-4-hydroxy-pterin + NAD+ + H2O -> isoxanthopterin + NADH (i.e. pterin) [Hughes 1992a, Doyle 1996, Yen 1967, Seybold 1974, Hughes 1992b]; xanthine + O2 + H2O -> urate + O2- + 2 H+ [Hughes 1992a, Doyle 1996, Hughes 1992b]; hypoxanthine + NAD+ + H2O -> xanthine + NADH + H+ [Parzen 1964]; xanthine + NAD+ + H2O -> urate + NADH (involved in pteridine metabolism, 40% of activity compared to hypoxanthine) [Parzen 1964]; hypoxanthine + NAD+ + H+ + O2- + H2O -> xanthine + NADH + H2O2 [Edwards 1977]; xanthine + NAD+ + H2O -> urate + NADH + H+ [Wang 2016]
Substrates and products in Drosophila melanogaster: acetaldehyde + NAD+ + H2O -> acetate + NADH + H+ (considerable activity for the recombinant enzyme) [Adams 2002]; xanthine + phenazine methosulfate + cytochrome c + H2O -> urate + ? [Adams 2002, Hughes 1992a, Doyle 1996]; 2-amino-4-hydroxypterin + NAD+ + H2O -> isoxanthopterin + NADH (i.e. pterin) [Hughes 1992a, Doyle 1996, Yen 1967, Seybold 1974, Hughes 1992b]; NADH + electron acceptor + H2O -> NAD+ + reduced electron acceptor (electron acceptors: 2,6-dichlorphenolindophenol or methyl viologen) [Hughes 1992a]; NADPH + phenazine methosulfate + cytochrome c -> NADP+ + ? [Hughes 1992a]; xanthine + 2,6-dichlorophenolindophenol + H2O -> urate + ? [Hughes 1992a, Doyle 1996]; 2-amino-4-hydroxy-pterin + methylene blue + H2O -> isoxanthopterin + reduced methylene blue [Doyle 1996, Yen 1967]; NADH + electron acceptor + H2O -> NAD+ + reduced electron acceptor [Doyle 1996]; xanthine + methylene blue + H2O -> urate + reduced methylene blue [Doyle 1996]; NADH + electron acceptor + H2O -> NAD+ + reduced electron acceptor (electron acceptor: 2,6-dichlorophenolindophenol, no activity for mutant E89K) [Hughes 1992b]; NADH + reduced phenazine methosulfate + cytochrome c -> NAD+ + ? (no activity for the mutant E89K) [Hughes 1992b]; xanthine + 2,6-dichlorophenolindophenol + H2O -> urate + ? (very low activity for the mutant E89K) [Hughes 1992b]; xanthine + phenazine methosulfate + cytochrome c + H2O -> urate + ? (very low activity for the mutant E89K) [Hughes 1992b]; hypoxanthine + thio-NAD+ + H2O -> xanthine + thio-NADH [Parzen 1964]; xanthine + thio-NAD+ + H2O -> urate + thio-NADH [Parzen 1964]; The enzyme catalyzes the oxidation of purines, pterin and aldehydes with NAD+ or NADP+ as electron acceptor, and in some species can be transformed to xanthine oxidase (EC 1.17.3.2, XOD) capable of utilizing oxygen as the electron acceptor [Wang 2016]
Cofactors in Drosophila melanogaster: FAD [Adams 2002, Hughes 1992b]; NAD+ [Adams 2002, Hughes 1992a, Yen 1967, Seybold 1974, Hughes 1992b, Parzen 1964, Edwards 1977, Wang 2016]; FAD (substitutions G348E, G353D, S357F located within the flavin/NAD+/NADH-domain) [Hughes 1992a]; FAD (a molybdenum-containing flavoprotein) [Wang 2016]; molybdenum cofactor (a molybdenum-containing flavoprotein) [Wang 2016]; cofactor domain amino acid sequence comparisons, overview. XDH consists of 3 redox center domains, XDH consists of 3 redox center domains, one of which contains 2 distinct iron-sulfur clusters ([2Fe-2S]), another that includes a flavin adenine dinucleotide (FAD), and a third that incorporates a sulfurated molybdenum cofactor (Moco). The [2Fe-2S] domain is more conserved than the Moco domain, and the FAD domain is the least conserved one between different species [Wang 2016]; [2Fe-2S]-center (XDH consists of 3 redox center domains, one of which contains 2 distinct iron-sulfur clusters ([2Fe-2S])) [Wang 2016]
Metals and ions in Drosophila melanogaster: Iron-sulfur-center [Adams 2002, Hughes 1992b]; molybdenum-center [Adams 2002, Hughes 1992b]; Fe (iron-sulfur groups) [Hughes 1992a]; Iron-sulfur-center (substitutions G42E, E89K, L127F located within the iron-sulfur domain) [Hughes 1992a]; Mo [Hughes 1992a, Edwards 1977]; molybdenum-center (substitutions G800E, G1011E, G1164R, G1266D, S1275F located within the pterin molybdenum cofactor domain) [Hughes 1992a]; Fe2+ (in the [2Fe-2S] center) [Wang 2016]; Molybdenum (a molybdenum-containing flavoprotein) [Wang 2016]
Inhibitors (-) in Drosophila melanogaster: 2-amino-4-hydroxypteridine-6-carboxyaldehyde (competitive inhibition of 2-amino-4-hydroxy-pterine oxidation, Ki: 0.00025 mM, non-competitive inhibition of xanthine oxidation, Ki: 0.00051 mM) [Yen 1967]; 8-Azaguanine (competitive inhibition of xanthine oxidation, Ki: 0.037 mM, non-competitive inhibition of 2-amino-4-hydroxy-pterine oxidation, Ki: 0.071 mM) [Yen 1967]; ammeline (competitive inhibition of xanthine oxidation, Ki: 0.021 mM, non-competitive inhibition of 2-amino-4-hydoxypterine oxidation, Ki: 0.045 mM) [Yen 1967]; pyridoxal (Ki for 2-amino-4-hydroxypterine oxidation: 0.08 mM at 30 and 50°C, competitive; Ki for xanthine oxidation: 0.05 mM at 30°C, 0.11 mM at 50°C, competitive) [Yen 1967]; xanthine (substrate inhibition above 0.05 mM, but in the presence of NAD+) [Yen 1967]
KM in Drosophila melanogaster: 0.032 mM for xanthine (electron acceptor: NAD+) [Adams 2002]; 0.006 mM for NAD+ (electron donor: pterin) [Doyle 1996]; 0.009 mM for NADH (electron acceptor: 2,6-dichlorophenolindophenol) [Doyle 1996]; 0.029 mM for xanthine (electron acceptors: phenazine methosulfate/cytochrome c) [Doyle 1996]; 0.033 mM for NAD+ (increased Km for mutant G353D, electron acceptor: pterin) [Doyle 1996]; 0.048 mM for NADH (increased Km for mutant G353D, electron acceptor: 2,6-dichlorophenolindophenol) [Doyle 1996]; 0.00083 mM for methylene blue (electron donor: 2-amino-4-hydroxy-pterine) [Yen 1967]; 0.0033 mM for NAD+ (electron donor: 2-amino-4-hydroxypterine) [Yen 1967]; 0.004 mM for 2-amino-4-hydroxypterin (pH 7.0, electron acceptor: methylene blue) [Yen 1967]; 0.0071 mM for 2-amino-4-hydroxypterin (pH 8.0, electron acceptor: methylene blue) [Yen 1967]; 0.011 mM for 2-amino-4-hydroxypterin (increased Km in the presence of pyridoxal) [Yen 1967]; 0.018 mM for xanthine (electron acceptor: NAD+, 30°C) [Yen 1967]; 0.025 mM for NAD+ (electron donor: xanthine) [Yen 1967]; 0.036 mM for xanthine (increased Km in the presence of pyridoxal at 30°C) [Yen 1967]; 0.04 mM for xanthine (electron acceptor: NAD+, 50°C) [Yen 1967]; 0.059 mM for xanthine (increased Km in the presence of pyridoxal at 50°C) [Yen 1967]; 0.02 mM for hypoxanthine (cosubstrate: NAD+) [Parzen 1964]; 0.02 mM for thio-NAD+ (cosubstrate: hypoxanthine) [Parzen 1964]; 0.0236 mM for xanthine (cosubstrate: NAD+) [Parzen 1964]; 0.025 mM for NAD+ (cosubstrate: hypoxanthine) [Parzen 1964]; 0.024 mM for xanthine (ping-pong reaction mechanism) [Edwards 1977]; 0.04 mM for NAD+ (ping-pong reaction mechanism) [Edwards 1977]
kcat in Drosophila melanogaster: 31 s-1 for xanthine (recombinant enzyme, electron acceptor: phenazine methosulfate-cytochrome c) [Adams 2002]; 17.1 s-1 for NADH (activation of mutant G1011E activity after preincubation with phenazine methosulfate and cytochrome c, electron acceptor: methylene blue) [Doyle 1996]; 22.8 s-1 for xanthine (mutant E89K, electron acceptor: NAD+) [Doyle 1996]; 24.9 s-1 for xanthine (electron acceptor: NAD+) [Doyle 1996]; 29 s-1 for NADH (activation of mutant G1011E activity after preincubation with ferricyanide, electron acceptor: methylene blue) [Doyle 1996]; 12.2 s-1 for xanthine (electron acceptor: NAD+) [Hughes 1992b]
Specific activity in Drosophila melanogaster: 1.8 µmol/min/mg [Seybold 1974]; 0.54 µmol/min/mg [Hughes 1992b]; 1328 µmol/min/mg [Parzen 1964]
Function in Drosophila melanogaster: evolution (XDHs are widely distributed in all eukarya, bacteria and archaea domains, phylogenetic analysis) [Wang 2016]; physiological function (XDHs play significant roles in various cellular processes, including purine catabolism and production of reactive oxygen species (ROS) and nitric oxide (NO) in both physiological and pathological contexts) [Wang 2016]
Source tissue in Drosophila melanogaster: whole body (selection of 11 rosy mutant strain, corresponding to single amino acid substitutions for detailed studies on the activities) [Hughes 1992a]; whole body [Doyle 1996, Seybold 1974, Parzen 1964]; whole body (five different forms in electrophoretic mobility, but no differences in kinetic constants) [Yen 1967]; whole body (analysis of a rosy mutant strain) [Hughes 1992b]
Variants in Drosophila melanogaster: E89K [Doyle 1996]; G1011E (within the molybdenum domain, no activity without oxidative activation) [Doyle 1996]; G353D (modifications to the NAD+-NADH-binding sites) [Doyle 1996]; S357F (modifications to the NAD+-NADH-binding sites) [Doyle 1996]; E89K (natural mutant strain, lacking iron-sulfur centers, activity to xanthine/NAD+ or xanthine/pterin not affected, but xanthine/phenazine methosulfate activity abolished) [Hughes 1992b]
Subunits in Drosophila melanogaster: dimer (1 * 130000 + 1 * 140000, SDS-PAGE) [Seybold 1974]; x * 150000, SDS-phosphate gel electrophoresis [Edwards 1977]
Molecular weight in Drosophila melanogaster: 130000 Da (1 * 130000 + 1 * 140000, SDS-PAGE) [Seybold 1974]; 140000 Da (1 * 130000 + 1 * 140000, SDS-PAGE) [Seybold 1974]; 300000 Da (gel filtration) [Seybold 1974]; 150000 Da (x * 150000, SDS-phosphate gel electrophoresis) [Edwards 1977]
pH optimum in Drosophila melanogaster: 8 [Parzen 1964]
pH stability in Drosophila melanogaster: 9.2 (recombinant enzyme, half-life: 10-15 h at 0-4°C) [Adams 2002]
Stability in Drosophila melanogaster: extremely labile [Parzen 1964]
Cloning in Drosophila melanogaster: expression in Aspergillus nidulans [Adams 2002]; gene xdh, sequence comparisons and phylogenetic analysis [Wang 2016]
Purification in Drosophila melanogaster: to homogeneity, recombinant enzyme [Adams 2002]; to homogeneity, chromatography techniques [Doyle 1996, Hughes 1992b]; near homogeneity, chromatography techniques [Seybold 1974]; 529fold purification, several (NH4)2SO4 precipitation steps [Parzen 1964]; to homogeneity, immunoaffinity chromatography [Edwards 1977]; purification of native XDH [Wang 2016]
Application in Drosophila melanogaster: analysis (use of rosy mutant strains to probe structure and function of xanthine dehydrogenase) [Hughes 1992a]; environmental protection (XDHs can find applications in environmental degradation of pollutants like aldehydes and industrial application in nucleoside drugs like ribavirin) [Wang 2016]
Names used in Drosophila melanogaster: XDH [Wang 2016]

Protein in Rattus sp.: studied in [Battelli 1982, Stark 1989, Morita 2001, Suleiman 1987, Waud 1976a, Della Corte 1972, Waud 1976b, Panus 1991, Kaminski 1981, Kaminsky 1982, Topham 1982]
Natural substrates and products in Rattus sp.: xanthine + NAD+ + H2O -> urate + NADH (conversion of xanthine dehydrogenase to the oxidase type by thiol-disulfide oxidoreductase, thiol reagents or oxidized glutathione) [Battelli 1982]; xanthine + NAD+ + H2O <=> urate + NADH (trypsin treatment leads to a complete conversion of xanthine dehydrogenase to xanthine oxidase activity) [Stark 1989]; hypoxanthine + NAD+ + H2O -> xanthine + NADH + H+ [Morita 2001]; xanthine + NAD+ + H2O -> urate + NADH [Morita 2001, Della Corte 1972, Kaminski 1981, Topham 1982]; xanthine + NAD+ + H2O <=> urate + NADH [Suleiman 1987]; xanthine + NAD+ + H2O -> urate + NADH (NAD+-dependent dehydrogenase type D) [Waud 1976a, Waud 1976b]; xanthine + NAD+ + O2 + H2O + H+ -> urate + NADH + H2O2 [Waud 1976a]; xanthine + O2 + H2O -> urate + O2- + 2 H+ [Waud 1976a, Della Corte 1972]; xanthine + NAD+ + O2 + H2O + H+ -> urate + NADH + H2O2 (intermediate form of dehydrogenase/oxidase type D/O) [Della Corte 1972]; xanthine + NAD+ + O2 + H2O + H+ -> urate + NADH + H2O2 (heat-treated intermediate dehydrogenase/oxidase type O) [Waud 1976b]; xanthine + O2 + H2O -> urate + O2- + 2 H+ (NAD+-independent trypsin-treated oxidase type O) [Waud 1976b]; 2-amino-4-hydroxy-pterin + NAD+ + H2O -> isoxanthopterin + NADH (i.e. pterin) [Panus 1991]; 2-amino-4-hydroxy-pterin + NAD+ + H2O -> isoxanthopterin + NADH (conversion of xanthine dehydrogenase to xanthine oxidase is strongly influenced by in vitro cell culture of alveolar epithelial cells) [Panus 1991]; xanthine + O2 + H2O -> urate + O2- + 2 H+ (toxic reactions of xanthine oxidase-derived radicals are critical factors in several mechanisms of tissue pathology) [Panus 1991]; hypoxanthine + NAD+ + H+ + O2- + H2O -> xanthine + NADH + H2O2 [Kaminski 1981]; xanthine + NAD+ + H2O -> urate + NADH (NAD+-dependent form is postulated to play a regulatory role in purine metabolism) [Kaminsky 1982]; xanthine + O2 + H2O -> urate + O2- + 2 H+ (NAD+-independent xanthine oxidase activity, low activity present in the enzyme preparation, conversion of the NAD+-dependent to NAD+-independent activity by some thiol reagents) [Kaminsky 1982]
Substrates and products in Rattus sp.: NADH + electron acceptor + H2O -> NAD+ + reduced electron acceptor (only dehydrogenase type D shows considerable activities, not oxidase type O) [Waud 1976a]; xanthine + cytochrome c + H2O -> urate + reduced cytochrome c [Waud 1976a]; xanthine + ferricyanide + H2O -> urate + ferrocyanide (low activity for both dehydrogenase type D and oxidase type O) [Waud 1976a, Waud 1976b]; xanthine + methylene blue + H2O -> urate + reduced methylene blue (same activity for dehydrogenase type D and oxidase type O) [Waud 1976a]; NADH + electron acceptor + H2O -> NAD+ + reduced electron acceptor (conversion to the oxidase type O by trypsinization leads to 80-100% decrease in the oxidation rate of NADH, conversion to the oxidase type O by heat-treatment leads to a diminution of NADH oxidation) [Waud 1976b]; xanthine + 2,6-dichlorophenolindophenol + H2O -> urate + ? (greatly enhanced activity for dehydrogenase type D and trypsin- or heat-treated oxidase types O) [Waud 1976b]; xanthine + cytochrome c + H2O -> urate + reduced cytochrome c (enhanced activity for heat- and trypsin-treated oxidase types O) [Waud 1976b]; xanthine + methylene blue + H2O -> urate + reduced methylene blue (enhanced oxidation of xanthine for dehydrogenase type D and trypsin- or heat-treated oxidase type O) [Waud 1976b]; 2-amino-4-hydroxy-pterin + methylene blue + H2O -> isoxanthopterin + reduced methylene blue [Panus 1991]; 2-amino-4-hydroxypterin + NAD+ + H2O -> isoxanthopterin + NADH (i.e. pterin) [Panus 1991]; 2-amino-4-hydroxypterin + NAD+ + H2O -> isoxanthopterin + NADH (conversion of xanthine dehydrogenase to xanthine oxidase is strongly influenced by in vitro cell culture of alveolar epithelial cells) [Panus 1991]; 4-hydroxypyrazolo(3,4-d)pyrimidine + NAD+ + H2O -> 4,6-dihydroxypyrazolo(3,4-d)pyrimidine + NADH (i.e. allopurinol) [Panus 1991]
Cofactors in Rattus sp.: NAD+ [Battelli 1982, Stark 1989, Suleiman 1987, Della Corte 1972, Waud 1976b, Panus 1991, Kaminski 1981, Kaminsky 1982]; NADH [Stark 1989, Suleiman 1987]; iron-containing flavoprotein [Suleiman 1987]; FAD (two FAD per enzyme molecule) [Waud 1976a]; molybdoironflavoprotein: ratio of 2 : 1.4 : 7.6 of FAD to molybdenum to Fe-S [Waud 1976a]; NAD+ (cannot be replaced by NADP+) [Waud 1976a]; FAD (trypsin-treated oxidase type O shows absence of FAD, heat-treated oxidase type O shows small measurable FAD) [Waud 1976b]
Metals and ions in Rattus sp.: Fe [Waud 1976a]; Iron-sulfur-center [Waud 1976a]; Mo [Waud 1976a, Waud 1976b]
Activators (+) in Rattus sp.: methylene blue (6fold activation of aerobic rate of oxidation of xanthine) [Waud 1976a]; NAD+ (6fold stimulation of aerobic rate of oxidation of xanthine) [Waud 1976a]; dithioerythritol (recovery from oxidase to dehydrogenase type) [Della Corte 1972]; DTT (recovery from oxidase to dehydrogenase type) [Waud 1976b]; 4-chloromercuribenzoate (increases total activity up to 0.005 mM) [Kaminsky 1982]
Inhibitors (-) in Rattus sp.: Superoxide dismutase (complete inhibition of the xanthine-cytochrome c activity for oxidase type O, lesser inhibition for dehydrogenase type D) [Waud 1976a]; 5,5-dithiobis-(2-nitrobenzoate) (conversion of dehydrogenase type D to oxidase type O, can be prevented and reversed by dithioerythritol) [Della Corte 1972]; CuSO4 (conversion of the dehydrogenase type D to oxidase type O, prolonged incubation leads to complete inactivation, conversion can be reversed and prevented by dithioerythritol) [Della Corte 1972]; N-ethylmaleimide (conversion of dehydrogenase type D to oxidase type O, prevented by dithioerythritol but no reversible conversion) [Della Corte 1972]; Tetraethylthiuram disulfide (conversion of dehydrogenase type D to oxidase type O, can be prevented and reversed by dithioerythritol) [Della Corte 1972]; 5,5-dithiobis-(2-nitrobenzoate) (conversion of dehydrogenase type D to oxidase type O due to modification of a limited number of critical sulfhydryl groups) [Waud 1976b]; NADH (accumulation of produced NADH inhibits activity to 50%) [Kaminski 1981]; 2-Iodosobenzoic acid (50% inhibition at 0.0025 mM of NAD+-dependent activity by enzyme inactivation, not by conversion to the O2-dependent activity) [Kaminsky 1982]; 4-chloromercuribenzoate (decreases NAD+-dependent activity from 0.01 up to 0.05 mM with simultaneous inactivation of the enzyme) [Kaminsky 1982]; 5,5-dithiobis-(2-nitrobenzoate) (conversion from of NAD+-dependent to O2-dependent activity without any effect on the total activity) [Kaminsky 1982]; NADH (product inhibition) [Kaminsky 1982]; tetraethyldithiodicarbonic diamide (i.e. disulfiram; transformation of the NAD+- to the O2-dependent activity up to 0.025 mM, up to 80% loss of NAD+-dependent activity, modification of one thiol group in the active centre, NAD+ protects against modification due to a single thiol group involved in NAD+-binding within the active centre) [Kaminsky 1982]
KM in Rattus sp.: 0.0017 mM for xanthine (dehydrogenase type D, absence of NAD+) [Waud 1976a]; 0.002 mM for xanthine (oxidase type O, absence of NAD+) [Waud 1976a]; 0.0026 mM for xanthine (cosubstrate NAD+) [Waud 1976a]
Specific activity in Rattus sp.: 2.47 µmol/min/mg [Suleiman 1987]
Source tissue in Rattus sp.: liver [Battelli 1982, Stark 1989, Suleiman 1987, Waud 1976a, Waud 1976b, Kaminski 1981, Kaminsky 1982]; paneth cell (identification of zinc-binding protein identical to xanthine oxidoreductase of 85 kDa) [Morita 2001]; heart (only oxidase type O form) [Della Corte 1972]; intestine (only oxidase type O form, can be converted to dehydrogenase type D by dithioerythritol) [Della Corte 1972]; kidney (only oxidase type O form) [Della Corte 1972]; liver (dehydrogenase and oxidase forms) [Della Corte 1972]; lung (only oxidase type O form) [Della Corte 1972]; pancreas (only oxidase type O form) [Della Corte 1972]; spleen (only oxidase type O form) [Della Corte 1972]; cell culture (alveolar type II cells) [Panus 1991]; intestinal mucosa (exists preliminary as oxidase form, promotes oxidative incorporation of iron into mucosal transferrin, facilitates dietary iron absorption) [Topham 1982]; liver (exists preliminary as dehydrogenase form, participates in mobilization of iron from ferritin stores) [Topham 1982]
Subunits in Rattus sp.: x * 140000, SDS-PAGE, trypsin-treated: x * 90000, SDS-PAGE, conversion of dehydrogenase to oxidase activity [Stark 1989]; x * 150000, SDS-urea -PAGE [Waud 1976a, Waud 1976b]
Molecular weight in Rattus sp.: 90000 Da (x * 140000, SDS-PAGE, trypsin-treated: x * 90000, SDS-PAGE, conversion of dehydrogenase to oxidase activity) [Stark 1989]; 140000 Da (x * 140000, SDS-PAGE, trypsin-treated: x * 90000, SDS-PAGE, conversion of dehydrogenase to oxidase activity) [Stark 1989]; 300000 Da (non-denaturating disc gel electrophoresis) [Suleiman 1987]; 150000 Da (x * 150000, SDS-urea -PAGE) [Waud 1976a, Waud 1976b]
Thermal stability in Rattus sp.: 60 °C (conversion of dehydrogenase type D to oxidase type O) [Waud 1976a]; -20 °C (conversion of dehydrogenase type D to oxidase type O) [Della Corte 1972]; 37 °C (conversion to an intermediate dehydrogenase-oxidase type O form in 30 min) [Waud 1976b]
Stability in Rattus sp.: treatment accelerating conversion of dehydrogenase type D to oxidase type O is lyophilization, storage at -20°C, exposure to 20% ammonium sulfate, 0.5 mM NAD+ or 0.01 mM xanthine [Waud 1976a]
Storage in Rattus sp.: -20°C, pH 8.6, 3 days [Kaminski 1981]
Purification in Rattus sp.: to homogeneity, chromatography techniques [Stark 1989, Suleiman 1987]; nearly homogenous, dehydrogenase type D, chromatography steps, oxidase type O purified by nearly the same procedure, but heated to 60°C after homogenization [Waud 1976a]; during purification conversion from dehydrogenase type D to oxidase type O, reversible by dithioerythritol [Della Corte 1972]; purified as antibody complex [Waud 1976b]; to homogeneity, affinity chromatography [Kaminski 1981]; to homogeneity, mainly NAD+-dependent activity [Kaminsky 1982]
Application in Rattus sp.: medicine (modification of xanthine oxidoreductase by disulfiram that is used in the management of chronic alcolism) [Kaminsky 1982]

Protein in Pseudomonas putida: studied in [Kim 1989, Parschat 2001, Woolfolk 1985, Woolfolk 1977, Wang 2016]
Natural substrates and products in Pseudomonas putida: hypoxanthine + NAD+ + H+ + O2- + H2O -> xanthine + NADH + H2O2 (more rapidly oxidized than xanthine) [Kim 1989]; purine + NAD+ + H2O -> ? + NADH (poor substrate) [Kim 1989]; xanthine + NAD+ + H2O -> urate + NADH [Kim 1989, Parschat 2001, Woolfolk 1977]; hypoxanthine + NAD+ + H2O -> xanthine + NADH + H+ [Parschat 2001]; xanthine + O2 + H2O -> urate + O2- + 2 H+ (4% of the activity compared to xanthine-NAD+) [Parschat 2001]; xanthine + NAD+ + H2O -> urate + NADH (NAD+-linked activity, very low activity towards molecular oxygen) [Woolfolk 1985]; xanthine + O2 + H2O -> urate + O2- + 2 H+ (very low activity) [Woolfolk 1985]; xanthine + O2 + H2O -> urate + O2- + 2 H+ [Woolfolk 1977]; xanthine + NAD+ + H2O -> urate + NADH + H+ [Wang 2016]
Substrates and products in Pseudomonas putida: 3,4-dihydroxybenzaldehyde + NAD+ + H2O -> 3,4-dihydroxybenzoate + NADH + H+ (1.2% activity compared to xanthine) [Parschat 2001]; 4-dimethylaminobenzaldehyde + NAD+ + H2O -> 4-dimethylaminobenzoate + NADH (0.3% activity compared to xanthine) [Parschat 2001]; 4-hydroxybenzaldehyde + NAD+ + H2O -> 4-hydroxybenzoate + NADH + H+ (0.7% activity compared to xanthine) [Parschat 2001]; benzaldehyde + NAD+ + H2O -> benzoate + NADH + H+ (1.3% activity compared to xanthine) [Parschat 2001]; hypoxanthine + ferricyanide + H2O -> xanthine + ferrocyanide [Parschat 2001]; hypoxanthine + NAD+ + H2O -> urate + ? + NADH (149% activity compared to xanthine) [Parschat 2001]; NAD+ is the most effcient electron acceptor, followed by 2-(p-iodophenyl)-3-(p-nitrophenyl)-5-phenyl-2H-tetrazolium chloride and ferricyanide [Parschat 2001]; phthalazine + NAD+ + H2O -> 1-(2H)-phthalazinone + NADH (0.4% activity compared to xanthine) [Parschat 2001]; purine + NAD+ + H2O -> 8-hydroxypurine + NADH + H+ (5% activity compared to xanthine) [Parschat 2001]; quinazoline + NAD+ + H2O -> 4-(3H)-quinazolinone + NADH (2% activity compared to xanthine) [Parschat 2001]; xanthine + ferricyanide + H2O -> urate + ferrocyanide (58% of the activity compared to xanthine-NAD+) [Parschat 2001]; xanthine + NAD+ + H2O -> urate + NADH (100% activity) [Parschat 2001]; xanthine + 2,6-dichlorophenolindophenol + H2O -> urate + ? (11% of the activity compared to ferricyanide as electron acceptor) [Woolfolk 1985]; xanthine + ferricyanide + H2O -> urate + ferrocyanide (specific ferricyanide-dependent activity, no activity with NAD+, NADP+, oxygen, cytochrome c, FAD or FMN) [Woolfolk 1985]; 1-methylxanthine + ferricyanide + H2O -> 1-methylurate + ferrocyanide [Woolfolk 1977]; 1-methylxanthine + NAD+ + H2O -> 1-methylurate + NADH [Woolfolk 1977]; 3-methylxanthine + ferricyanide + H2O -> 3-methylurate + ferrocyanide [Woolfolk 1977]; xanthine + ferricyanide + H2O -> urate + ferrocyanide [Woolfolk 1977]; The enzyme catalyzes the oxidation of purines, pterin and aldehydes with NAD+ or NADP+ as electron acceptor, and in some species can be transformed to xanthine oxidase (EC 1.17.3.2, XOD) capable of utilizing oxygen as the electron acceptor [Wang 2016]
Cofactors in Pseudomonas putida: NAD+ (cannot be replaced by NADP+) [Kim 1989]; FAD [Parschat 2001]; cofactor compostion similar to eukaryotic enzymes [Parschat 2001]; NAD+ [Parschat 2001, Woolfolk 1977, Wang 2016]; NADP+ [Parschat 2001]; ferricyanide (specific xanthine oxidizing activity) [Woolfolk 1985]; heme (ferricyanide-linked activity, no FAD) [Woolfolk 1985]; NAD+ (activity different from ferricyanide-linked activity) [Woolfolk 1985]; FAD (a molybdenum-containing flavoprotein) [Wang 2016]; molybdenum cofactor (a molybdenum-containing flavoprotein) [Wang 2016]; cofactor domain amino acid sequence comparisons, overview. XDH consists of 3 redox center domains, XDH consists of 3 redox center domains, one of which contains 2 distinct iron-sulfur clusters ([2Fe-2S]), another that includes a flavin adenine dinucleotide (FAD), and a third that incorporates a sulfurated molybdenum cofactor (Moco). The [2Fe-2S] domain is more conserved than the Moco domain, and the FAD domain is the least conserved one between different species [Wang 2016]; [2Fe-2S]-center (XDH consists of 3 redox center domains, one of which contains 2 distinct iron-sulfur clusters ([2Fe-2S])) [Wang 2016]
Metals and ions in Pseudomonas putida: Iron (contains FeSI and FeSII clusters) [Parschat 2001]; Iron-sulfur-center [Parschat 2001]; Molybdenum (contains molybdenum-molybdopterin) [Parschat 2001]; molybdenum-center [Parschat 2001, Woolfolk 1985]; Mo [Woolfolk 1985]; Fe2+ (in the [2Fe-2S] center) [Wang 2016]; Molybdenum (a molybdenum-containing flavoprotein) [Wang 2016]
Inhibitors (-) in Pseudomonas putida: arsenite (90% loss of the ferricyanide-linked activity in the presence of 1.78 mM) [Woolfolk 1985]; KCN (complete inactivation of oxygen-linked activity in 15 min, decline of NAD+-linked activity in 75 min, ferricyanide-linked activity completely stable) [Woolfolk 1985]; methanol (50% inhibition in 3 min at 1.5 M) [Woolfolk 1985]
KM in Pseudomonas putida: 0.04 mM for hypoxanthine [Kim 1989]; 0.052 mM for NAD+ [Kim 1989]; 0.064 mM for xanthine [Kim 1989]
Specific activity in Pseudomonas putida: 80.2 µmol/min/mg [Kim 1989]; 0.9 µmol/min/mg (crude extract) [Parschat 2001]; 26.7 µmol/min/mg (hypoxanthine-NAD+ assay) [Parschat 2001]; 35.2 µmol/min/mg (after 39.1fold purification) [Parschat 2001]; 163 µmol/min/mg (ferricyanide-linked activity) [Woolfolk 1985]
Function in Pseudomonas putida: evolution (XDHs are widely distributed in all eukarya, bacteria and archaea domains, phylogenetic analysis) [Wang 2016]; physiological function (XDHs play significant roles in various cellular processes, including purine catabolism and production of reactive oxygen species (ROS) and nitric oxide (NO) in both physiological and pathological contexts. Physiological roles and applications of bacterial XDHs, overview) [Wang 2016]
Source tissue in Pseudomonas putida: cell culture (inducible by hypoxanthine) [Kim 1989, Parschat 2001]; cell culture (0.0025 mg/ml sodium tungstate in the growth medium reduces level of ferricyanide-linked enzyme to 3%) [Woolfolk 1985]; cell culture [Woolfolk 1977]
Subunits in Pseudomonas putida: x * 92000 + x * 46000, SDS-PAGE [Kim 1989]; heterooctamer (2 * 91041 + 2 * 46238, MALDI-TOF mass spectrometry) [Parschat 2001]; heterooctamer (2 * 94000 + 2 * 51000, SDS-PAGE) [Parschat 2001]; x * 72000, SDS-PAGE [Woolfolk 1985]; bacterial XDHs, including Rhodobacter capsulatus, Pseudomonas putida and Streptomyces cyanogenus, are found in the alpha2, alpha4, (alphabeta)2, (alphabeta)4, and alphabetagamma forms [Wang 2016]
Molecular weight in Pseudomonas putida: 46000 Da (x * 92000 + x * 46000, SDS-PAGE) [Kim 1989]; 92000 Da (x * 92000 + x * 46000, SDS-PAGE) [Kim 1989]; 350000 Da (gel filtration) [Kim 1989]; 46238 Da (2 * 91041 + 2 * 46238, MALDI-TOF mass spectrometry) [Parschat 2001]; 51000 Da (2 * 94000 + 2 * 51000, SDS-PAGE) [Parschat 2001]; 91041 Da (2 * 91041 + 2 * 46238, MALDI-TOF mass spectrometry) [Parschat 2001]; 94000 Da (2 * 94000 + 2 * 51000, SDS-PAGE) [Parschat 2001]; 580000 Da (SDS-PAGE) [Parschat 2001]; 72000 Da (x * 72000, SDS-PAGE) [Woolfolk 1985]; 255000 Da (sucrose density gradient centrifugation, gel filtration) [Woolfolk 1985]
Stability in Pseudomonas putida: oxygen-linked activity rather unstable during storage at 4°C, ferricyanide-linked activity stable to freezing and thawing [Woolfolk 1985]
Storage in Pseudomonas putida: 4°C, 1 week [Woolfolk 1985]
Organic solvents in Pseudomonas putida: Methanol (sensitive to, half-life: 3 min at 1.5 M) [Woolfolk 1985]
Cloning in Pseudomonas putida: gene xdh, sequence comparisons and phylogenetic analysis [Wang 2016]
Purification in Pseudomonas putida: to homogeneity, chromatography techniques [Kim 1989]; ammonium sulfate precipitation, phenyl-Sepharose column chromatography, DEAE-10 Macro-Prep MP10 column chromatography, and Bio-Prep SE-1000/17 column chromatography [Parschat 2001]; to homogeneity, mainly ferricyanide- and NAD+-linked activities, chromatography steps [Woolfolk 1985]
Application in Pseudomonas putida: environmental protection (XDHs can find applications in environmental degradation of pollutants like aldehydes and industrial application in nucleoside drugs like ribavirin) [Wang 2016]
Names used in Pseudomonas putida: XDH [Parschat 2001, Wang 2016]

References:
[Battelli 1982] Battelli, M.G.; Lorenzoni, E. Purification and properties of a new glutathione-dependent thiol:disulphide oxidoreductase from rat liver (1982), Biochem. J., 207, 133-138.
[Stark 1989] Stark, K.; Seubert, P.; Lynch, G.; Baudry, M. Proteolytic conversion of xanthine dehydrogenase to xanthine oxidase: Evidence against a role for calcium-activated protease (calpain) (1989), Biochem. Biophys. Res. Commun., 165, 858-864.
[Adams 2002] Adams, B.; Lowe, D.J.; Smith, A.T.; Scazzocchio, C.; Demais, S.; Bray, R.C. Expression of Drosophila melanogaster xanthine dehydrogenase in Aspergillus nidulans and some properties of the recombinant enzyme (2002), Biochem. J., 362, 223-229.
[Kim 1989] Kim, J.M.; Schmid, R.D. Purification and characterization of a microbial xanthine dehydrogenase highly active towards hypoxanthine (1989), GBF Monogr. , Biosens. Appl. Med. , Environ. Prot. Process Control, 13, 421-424.
[Parschat 2001] Parschat, K.; Canne, C.; Huttermann, J.; Kappl, R.; Fetzner, S. Xanthine dehydrogenase from Pseudomonas putida 86: Specificity, oxidation-reduction potentials of its redox-active centers, and first EPR characterization (2001), Biochim. Biophys. Acta, 1544, 151-165.
[Morita 2001] Morita, Y.; Sawada, M.; Seno, H.; Takaishi, S.; Fukutawa, H.; Miyake, N.; Hiai, H.; Chiba, T. Identification of xanthine dehydrogenase/xanthine oxidase as a rat paneth cell zinc-binding protein (2001), Biochim. Biophys. Acta, 1540, 43-49.
[Suleiman 1987] Suleiman, S.A.; Stevens, J.B. Purification of xanthine dehydrogenase from rat liver: A rapid procedure with high enzyme yields (1987), Arch. Biochem. Biophys., 258, 219-225.
[Hughes 1992a] Hughes, R.K.; Doyle, W.A.; Chovnick, A.; Whittle, J.R.S.; Burke, J.F.; Bray, R.C. Use of rosy mutant strains of Drosophila melanogaster to probe the structure and function of xanthine dehydrogenase (1992), Biochem. J., 285, 507-513.
[Waud 1976a] Waud, W.R.; Rajagopalan, K.V. Purification and properties of the NAD+-dependent (type D) and O2-dependent (type O) forms of rat liver xanthine dehydrogenase (1976), Arch. Biochem. Biophys., 172, 354-364.
[Della Corte 1972] Della Corte, E.; Stirpe, F. The regulation of rat liver xanthine oxidase. Involvement of thiol groups in the conversion of the enzyme activity from dehydrogenase (type D) into oxidase (type O) and purification of the enzyme (1972), Biochem. J., 126, 739-745.
[Doyle 1996] Doyle, W.A.; Burke, J.F.; Chovnick, A.; Dutton, F.L.; Whittle, J.R.S.; Bray, R.C. Properties of xanthine dehydrogenase variants from rosy mutant strains of Drosophila melanogaster and their relevance to the enzyme's structure and mechanism (1996), Eur. J. Biochem., 239, 782-795.
[Waud 1976b] Waud, W.R.; Rajagopalan, K.V. The mechanism of conversion of rat liver xanthine dehydrogenase from an NAD+-dependent form (type D) to an O2-dependent form (type O) (1976), Arch. Biochem. Biophys., 172, 365-379.
[Panus 1991] Panus, P.C.; Burgess, B.; Freeman, B.A. Characterization of cultured alveolar epithelial cell xanthine dehydrogenase/oxidase (1991), Biochim. Biophys. Acta, 1091, 303-309.
[Woolfolk 1985] Woolfolk, C.A. Purification and properties of a novel ferricyanide-linked xanthine dehydrogenase from Pseudomonas putida 40 (1985), J. Bacteriol., 163, 600-609.
[Woolfolk 1977] Woolfolk, C.A.; Downard, J.S. Distribution of xanthine oxidase and xanthine dehydrogenase specificity types among bacteria (1977), J. Bacteriol., 130, 1175-1191.
[Yen 1967] Yen, T.T.T.; Glassman, E. Electrophoretic variants of xanthine dehydrogenase in Drosophila melanogaster: II. Enzyme kinetics (1967), Biochim. Biophys. Acta, 146, 35-44.
[Seybold 1974] Seybold, W.D. Purification and partial characterization of xanthine dehydrogenase from Drosophila melanogaster (1974), Biochim. Biophys. Acta, 334, 266-271.
[Hughes 1992b] Hughes, R.K.; Bennett, B.; Bray, R.C. Xanthine dehydrogenase from Drosophila melanogaster: Purification and properties of the wild-type enzyme and of a variant lacking iron-sulfur centers (1992), Biochemistry, 31, 3073-3083.
[Kaminski 1981] Kaminski, Z.W.; Jezewska, M.M. Effect of NADH on hypoxanthine hydroxylation by native NAD+-dependent xanthine oxidoreductase of rat liver, and the possible biological role of this effect (1981), Biochem. J., 200, 597-603.
[Kaminsky 1982] Kaminsky, Z.W.; Jezewska, M.M. Involvement of a single thiol group in the conversion of the NAD+-dependent activity of rat liver xanthine oxidoreductase to the O2-dependent activity (1982), Biochem. J., 207, 341-346.
[Topham 1982] Topham, R.W.; Walker, M.C.; Calisch, M. Liver xanthine dehydrogenase and iron mobilization (1982), Biochem. Biophys. Res. Commun., 109, 1240-1246.
[Parzen 1964] Parzen, S.D.; Fox, A.S. Purification of xanthine dehydrogenase from Drosophila melanogaster (1964), Biochim. Biophys. Acta, 92, 465-471.
[Edwards 1977] Edwards, T.C.R.; Candido, E.P.M. Xanthine dehydrogenase from Drosophila melanogaster. A comparison of the kinetic parameters of the pure enzyme from two wild-type isoalleles differing at a putative regulatory site (1977), Mol. Gen. Genet., 154, 1-6.
[Zarepour 2009] Zarepour, M.; Kaspari, K.; Stagge, S.; Rethmeier, R.; Mendel, R.R.; Bittner, F. Xanthine dehydrogenase AtXDH1 from Arabidopsis thaliana is a potent producer of superoxide anions via its NADH oxidase activity (2009), Plant Mol. Biol., 72, 301-310.
[Wang 2016] Wang, C.H.; Zhang, C.; Xing, X.H. Xanthine dehydrogenase an old enzyme with new knowledge and prospects (2016), Bioengineered, 7, 395-405 .
[Hofmann 2016] Hofmann, N. Opposing functions for plant xanthine dehydrogenase in response to powdery mildew infection production and scavenging of reactive oxygen species (2016), Plant Cell, 28, 1001 .
[Ma 2016] Ma, X.; Wang, W.; Bittner, F.; Schmidt, N.; Berkey, R.; Zhang, L.; King, H.; Zhang, Y.; Feng, J.; Wen, Y.; Tan, L.; Li, Y.; Zhang, Q.; Deng, Z.; Xiong, X.; Xiao, S. Dual and opposing roles of xanthine dehydrogenase in defense-associated reactive oxygen species metabolism in Arabidopsis (2016), Plant Cell, 28, 1108-1126 .